SynGO synapse annotation of Uba52
Organism: Mus musculus
Type: Gene Ontology causal activity model
Rationale: The supplemental table S1 contains proteins identified in the PSD preparation (Synaptic junctional protein preparation). For proteins coming from datasets derived from PSD (detergent-resistant synaptic junctions) preparations without defined selection / enrichment of the pre- or postsynaptic compartment we cannot assign these proteins to excitatory and/or inhibitory nor to the presynapse or / and postsynapse without further information.. Experimental description: Briefly adult mouse brains (2-16 months, 20 animals, 10 g wet weight) were homogenized ... p. 915

Annotated activities:
1. activity of Uba52 [cell fractionation, mass spectrometry: PMID 16452087]
   occurs in: synapse (part of brain) [PMID 16452087]

Gene products: Uba52